MNXR134932: 8-methyl-trans-dec-2-enoyl-ACP:NAD+ oxidoreductase (A-specific)

Reaction: NADH (MNXM10) + 8-methyl-trans-dec-2-enoyl-ACP (MNXM8220) = 8-methyl-decanoyl-ACP (MNXM8218) + NAD(+) (MNXM8)
Not balanced or not checked.
Compounds:
- NADH (MNXM10; chebi:57945), C21H27N7O14P2, charge -2, SMILES NC(=O)C1=CN([C@@H]2O[C@H](COP(=O)([O-])OP(=O)([O-])OC[C@H]3O[C@@H](N4C=NC5=C4N=CN=C5N)[C@H](O)[C@@H]3O)[C@@H](O)[C@H]2O)C=CC1
- 8-methyl-trans-dec-2-enoyl-ACP (MNXM8220; seedM:cpd11506)
- 8-methyl-decanoyl-ACP (MNXM8218; seedM:cpd11507)
- NAD(+) (MNXM8; chebi:57540), C21H26N7O14P2, charge -1, SMILES NC(=O)C1=CC=C[N+]([C@@H]2O[C@H](COP(=O)([O-])OP(=O)([O-])OC[C@H]3O[C@@H](N4C=NC5=C4N=CN=C5N)[C@H](O)[C@@H]3O)[C@@H](O)[C@H]2O)=C1
EC numbers: 1.3.1.0

The same reaction in each source database:
- ModelSEED rxn05435 (8-methyl-trans-dec-2-enoyl-ACP:NAD+ oxidoreductase (A-specific)): NADH + H+ + 8-methyl-trans-dec-2-enoyl-ACP = NAD + 8-methyl-decanoyl-ACP
